Candidate Homo sapiens genes, from OCR of the figure and alias matching: ATG5, ATG7, REL

Caption: Schematic representation of the mechanism by which Rel/NFKB-dependent STING expression activates antiviral autophagy to restrict ZIKV infection in fly brain. ZIKV infects mature neurons, and is controlled by Rel/NFKB inflammatory signaling that activates the expression of STING. This pathway is required for antiviral autophagy activation in neurons, which is necessary and sufficient to block infection. AMPs, anti-microbial peptides.
Paper: Zika virus infection activates sting-dependent antiviral autophagy in the Drosophila brain. Yuan Liu, et al. Autophagy. 2019;15(1):174-175. PMC6287696, F1
Pathway figure: The mechanism by which Rel/NFKB-dependent STING expression activates antiviral autophagy to restrict ZIKV infection in fly brain
